UDP-4-dehydro-6-deoxy-alpha-D-glucose = UDP-4-dehydro-beta-L-rhamnose
Rhea reaction RHEA:56888

Participants:
- UDP-4-dehydro-6-deoxy-alpha-D-glucose [UDP-4-dehydro-6-deoxy-α-D-glucose(2−)]: CHEBI:85329; formula C15H20N2O16P2, charge -2; SMILES C[C@H]1O[C@H](OP(=O)([O-])OP(=O)([O-])OC[C@H]2O[C@@H](n3ccc(=O)[nH]c3=O)[C@H](O)[C@@H]2O)[C@H](O)[C@@H](O)C1=O
- UDP-4-dehydro-beta-L-rhamnose [UDP-4-dehydro-β-L-rhamnose]: CHEBI:141069; formula C15H20N2O16P2, charge -2; SMILES C[C@@H]1O[C@H](OP(=O)([O-])OP(=O)([O-])OC[C@H]2O[C@@H](n3ccc(=O)[nH]c3=O)[C@H](O)[C@@H]2O)[C@H](O)[C@H](O)C1=O
Reaction SMILES (left to right): C[C@H]1O[C@H](OP(=O)([O-])OP(=O)([O-])OC[C@H]2O[C@@H](N3C=CC(=O)NC3=O)[C@H](O)[C@@H]2O)[C@H](O)[C@@H](O)C1=O>>C[C@@H]1O[C@H](OP(=O)([O-])OP(=O)([O-])OC[C@H]2O[C@@H](N3C=CC(=O)NC3=O)[C@H](O)[C@@H]2O)[C@H](O)[C@H](O)C1=O
Status: approved, chemically balanced.
Cross-references: MetaCyc RXN-18332

Enzymes curated in Swiss-Prot (3 proteins, 3 organisms):
- Arabidopsis thaliana (Mouse-ear cress): RHM2, Trifunctional UDP-glucose 4,6-dehydratase/UDP-4-keto-6-deoxy-D-glucose 3,5-epimerase/UDP-4-keto-L-rhamnose-reductase RHM2 (Q9LPG6; experimental; PMID:17190829)
- Botrytis cinerea (Noble rot fungus) (Botryotinia fuckeliana): Bifunctional UDP-4-keto-6-deoxyglucose-3,5-epimerase/-4-reductase (F8U972; physiological direction left-to-right; experimental; PMID:22102281)
- Pyricularia oryzae (Rice blast fungus) (Magnaporthe oryzae): PoMZ_10221, Bifunctional UDP-4-keto-6-deoxyglucose-3,5-epimerase/-4-reductase (F8U970; physiological direction left-to-right; experimental; PMID:22102281)

Literature: PMID:17190829
